SPRR2A: innate immunity interactions
Curated in InnateDB. Organism: Homo sapiens.

RNF2 (RING1B) physically associates with SPRR2A (physical association). anti bait coimmunoprecipitation, epithelial cell, prostate gland, PMID 24457600